Immune checkpoints regulate immune responses to influence vascular inflammation and plaque stability
Functional interaction between immune checkpoints and lipid metabolism in the development of arteriosclerosis obliterans. Junyi Zhang, et al. Front Immunol. 2025;16(NA). PMC12433858, F1

Immune checkpoints regulate immune responses to influence vascular inflammation and plaque stability. Pathogenic factors, such as ox-LDL, induce activation of DCs, characterized by upregulation of (A) MHC II molecules and costimulatory markers (CD80/CD86). These activated dendritic cells engage T-cell receptors, initiating downstream signaling pathways including RAS, PI3K, and PKCθ. Subsequently, (B) IFN-γ secretion by T cells promotes M1 macrophage polarization. M1-derived (C) pro-inflammatory cytokines directly compromise vascular endothelial integrity, exacerbating vascular inflammation and destabilizing plaques. Under inflammatory conditions, (D, E) DCs or VECs express ligands for immune checkpoint molecules, such as PD-L1 and Gal-9, which bind to immune checkpoint molecules on T cells (with CTLA4 competitively inhibiting CD80/CD86 binding to CD28), thereby suppressing the signaling pathways associated with T cell activation. Moreover, (F, G) CTLA - 4 expressed on Tregs depleted CD80/CD86 and released free PD-L1. (H) The Gal-9 secreted by Tregs interacts with Tim-3 receptors on macrophages, driving the polarization of macrophages toward the M2 phenotype. Subsequently, (I) M2 macrophages secrete anti-inflammatory mediators that inhibit inflammation and enhance the stability of atherosclerotic plaques. PI3K, phosphatidylinositol-3-kinase; DCs, dendritic cells; PD - 1, programmed cell death protein -1; CTLA - 4, cytotoxic T lymphocyte associated protein 4; Tim-3, T cell immunoglobulin and mucin-domain containing-3; MHC, major histocompatibility complex; TCR, T-cell receptor; Tregs, regulatory T cells; PD-L1, programmed death ligand-1; Gal-9, galectin-9; TGF-β, transforming growth factor β; ox-LDL, oxidized LDL; NF-κB, nuclear factor kappa-B; ECs, endothelial cells; RAS, rat sarcoma; Akt, protein kinase B; AP - 1, activator protein 1; ERK, extracellular signal-regulated kinase; NFAT, nuclear factor of activated T cells; TNF-α, tumor necrosis factor-α; IFN-γ, interferon γ; IL, interleukin

Automatic matches of the figure's words to Homo sapiens gene names (unchecked): CD86, CD80, CTLA4, CD28
